MNXR149091: Tetradecanoyl-[acyl-carrier protein]:malonyl-[acyl-carrier-protein] C-acyltransferase (decarboxylating)

Reaction: CO2 (MNXM13) + 3-oxohexadecanoyl-acp (MNXM728603) + ACP (MNXM740696) = myristoyl-[acyl-carrier protein] (MNXM728548) + Malonyl-acyl-carrierprotein- (MNXM731940)
Not balanced or not checked.
Compounds:
- CO2 (MNXM13; chebi:16526), CO2, charge 0, SMILES O=C=O
- 3-oxohexadecanoyl-acp (MNXM728603; seedM:cpd11485)
- ACP (MNXM740696; seedM:cpd11493)
- myristoyl-[acyl-carrier protein] (MNXM728548; chebi:50651), C14H27OS*, charge 0, SMILES [*]SC(=O)CCCCCCCCCCCCC
- Malonyl-acyl-carrierprotein- (MNXM731940; seedM:cpd11492)
EC numbers: 2.3.1.179 (beta-ketoacyl-[acyl-carrier-protein] synthase II); 2.3.1.180 (beta-ketoacyl-[acyl-carrier-protein] synthase III); 2.3.1.41 (beta-ketoacyl-[acyl-carrier-protein] synthase I); 2.3.1.85 (fatty-acid synthase system); 2.3.1.86 (fatty-acyl-CoA synthase system)

The same reaction in each source database:
- ModelSEED rxn05344 (Tetradecanoyl-[acyl-carrier protein]:malonyl-[acyl-carrier-protein] C-acyltransferase (decarboxylating); 3-oxoacyl-[acyl-carrier-protein] synthase; 3-oxoacyl-[acyl-carrier-protein] synthase III, beta-ketoacyl-ACP synthase III / 3-ketoacyl-acyl carrier protein synthase III (KAS III); 3-oxoacyl-[acyl-carrier-protein] synthase homolog; 3oxoacyl-acp synthase (c16:0); C-acyltransferase (decarboxylating); R04968; Tetradecanoyl-[acyl-carrier protein]:malonyl-[acyl-carrier-protein]): Myristoyl-ACP + Malonyl-acyl-carrierprotein- = CO2 + 3-oxohexadecanoyl-acp + ACP
- ModelSEED rxn30095 (3-oxoacyl-[acyl-carrier-protein] synthase homolog; 3-oxoacyl-[acyl-carrier-protein] synthase; 3-oxoacyl-[acyl-carrier-protein] synthase III, beta-ketoacyl-ACP synthase III / 3-ketoacyl-acyl carrier protein synthase III (KAS III); 3oxoacyl-acp synthase (c16:0); C-acyltransferase (decarboxylating); CEM1_7; Tetradecanoyl-[acyl-carrier protein]:malonyl-[acyl-carrier-protein]; Tetradecanoyl-[acyl-carrier protein]:malonyl-[acyl-carrier-protein] C-acyltransferase (decarboxylating)): Myristoyl-ACP + Malonyl-acyl-carrierprotein- = CO2 + 3-oxohexadecanoyl-acp + ACP
- ModelSEED rxn31276 (3-oxoacyl-[acyl-carrier-protein] synthase III, chloroplast / beta-ketoacyl-ACP synthase III / 3-ketoacyl-acyl carrier protein synthase III (KAS III); 3-oxoacyl-[acyl-carrier-protein] synthase; 3-oxoacyl-[acyl-carrier-protein] synthase III, beta-ketoacyl-ACP synthase III / 3-ketoacyl-acyl carrier protein synthase III (KAS III); 3-oxoacyl-[acyl-carrier-protein] synthase homolog; 3oxoacyl-acp synthase (c16:0); C-acyltransferase (decarboxylating); R_R04968_p; Tetradecanoyl-[acyl-carrier protein]:malonyl-[acyl-carrier-protein]; Tetradecanoyl-[acyl-carrier protein]:malonyl-[acyl-carrier-protein] C-acyltransferase (decarboxylating)): Myristoyl-ACP + Malonyl-acyl-carrierprotein- = CO2 + 3-oxohexadecanoyl-acp + ACP
